Riboflavin metabolism in an organism that the file does not name
Subsystem of OptFlux repository model iCyj826, a genome-scale metabolic model of an organism that the file does not name. It holds 9 reactions and 5 genes.
The model file names no subsystems; reactions are grouped by the subsystem or pathway that their identifiers have in BiGG, VMH, KEGG or MetaCyc, so a group may be only a fragment of its pathway.

- 3 H2O + GTP -> H+ + PPi + Formate + 2,5-Diamino-6-(5'-phosphoribosylamino)-4-pyrimidineone in the cytosol. GTP cyclohydrolase II (EC 3.5.4.25), encoded by Cyan7822_5568.
- H2O + H+ + 2,5-Diamino-6-(5'-phosphoribosylamino)-4-pyrimidineone -> NH3 + 5-Amino-6--5-phosphoribosylaminouracil in the cytosol. 2,5-Diamino-6-hydroxy-4-(5-phosphoribosylamino)-pyrimidine (EC 3.5.4.26), encoded by Cyan7822_3943.
- H+ + NADPH + 5-Amino-6--5-phosphoribosylaminouracil -> NADP + 5-Amino-6--5-phosphoribitylaminouracil in the cytosol. 5-amino-6-(5-phosphoribitylamino)uracil:NADP+ 1'-oxidoreductase (EC 1.1.1.193), encoded by Cyan7822_3943.
- H2O + 5-Amino-6--5-phosphoribitylaminouracil -> H+ + Phosphate + 4--1-D-Ribitylamino-5-aminouracil in the cytosol. pyrimidine phosphatase (EC 3.1.3.-), no gene assigned.
- 4--1-D-Ribitylamino-5-aminouracil + 3-4-dihydroxy-2-butanone4-phosphate -> 2 H2O + H+ + Phosphate + 6-7-Dimethyl-8--1-D-ribityllumazine in the cytosol. 6,7-Dimethyl-8-(1-D-ribityl)lumazine:6,7-dimethyl-8-(1-D-ribityl) (EC 2.5.1.9), encoded by Cyan7822_5493.
- 2 6-7-Dimethyl-8--1-D-ribityllumazine -> Riboflavin + 4--1-D-Ribitylamino-5-aminouracil in the cytosol. Riboflavin synthase (EC 2.5.1.9), encoded by Cyan7822_1906.
- ATP + Riboflavin -> ADP + FMN in the cytosol. ATP:riboflavin 5'-phosphotransferase (EC 2.7.1.26), encoded by Cyan7822_5397.
- H+ + ATP + FMN -> PPi + FAD in the cytosol. ATP:FMN adenylyltransferase (EC 2.7.7.2), encoded by Cyan7822_5397.
- D-Ribulose5-phosphate -> H+ + Formate + 3-4-dihydroxy-2-butanone4-phosphate in the cytosol. 3,4-Dihydroxy-2-butanone 4-phosphate synthase (EC 4.1.99.12), encoded by Cyan7822_5568.

Genes: Cyan7822_1906, Cyan7822_5397, Cyan7822_5568, Cyan7822_3943, Cyan7822_5493